JAK/STAT Anti-viral Pathway (SMP0125975, PW127548)

Organism: Homo sapiens
Category: Signaling

Summary
The Janus kinase-signal transducer and activator of transcription (JAK-STAT) signalling pathway is a pathway with many functions, one of which is an anti-viral response. IFN-γ activates interferon gamma receptors 1 and 2 (INFGR1 and INFGR2), which are associated with Janus kinase 1 (JAK1) and Janus kinase 2 (JAK2) which leads to the phosphorylation of signal transducer and activator of transcription 1 (STAT1) homodimers. Phosphorylated STAT1 homodimers are translocated to the nucleus where it activates the transcription of gamma activated sequence (GAS) elements, which activates an inflammatory response and immunoregulation. INFGR1 and INFGR2 also phosphoylate STAT3 homodimers which are subsequently translocated to the nucleus where they also activate GAS elements. Type 1 interferons (IFNs) activate interferon alpha receptors 1 and 2 (IFNAR1 and IFNAR2) which are associated with tyrosine kinase 2 (TYK2) and JAK1 respectively. This receptor complex also phosphorylates STAT3 homodimers. The IFNAR complex phorphoylates STAT5 which binds with Crk-like protein (CRKL). This complex also activates the GAS elements in the nucleus. The main pathway of IFNAR1 and IFNAR2 is through the phosphorylation of STAT1 and STAT2. Together with interferon regulatory factor (IRF9) they form the interferon-stimulated gene factor 3 (ISGF3). The ISGF3 translocates to the nucleus and initiates the trascription of Interferon-sensitive response element (ISRE). This leads to an antiviral response, immunoregulation, antigen presentation, and checkpoint proteins. THE ISRE genes also activate IFN regulated genes. These along with lipopolysaccharides or foreign pathogens activates interferon Regulatory Factor 7 (IRF7). IRF7 is phosphorylated and bound with nuclear factor kappa B (NFKB). This causes the induction of type 1 INFs, which further activates the pathway. IFNAR1 and IFNAR2, activated by type 1 IFNs, signal through TYK2 and JAK1 to also trigger the activation of the NFKB pathway through phosphorylated STAT3, phosphoinositide 3-kinase (PI3K), protein kinase B (AKT), and TNF receptor-associated factors (TRAFs). They act through IKKa and IKKb to drive NFKB induction of genes associated with survival signals, antigen processing and presentation, and proliferation. Cytokines, like the various interleukins, activate their corresponding cytokine receptors/JAK complexes. This results in the phosphorylation of STATs, such as STAT3 and STAT5 or a STAT3 homodimer. These phosphorylated STATs are translocated to the nucleus where they transcribe genes involved in inflammation, angiogenesis, proliferation, and survival.

Proteins
Interferon gamma (IFNG, P01579); Interferon alpha/beta receptor 1 (IFNAR1, P17181); Interferon alpha/beta receptor 2 (IFNAR2, P48551); Interleukin-10 receptor subunit alpha (IL10RA, Q13651); Interleukin-10 receptor subunit beta (IL10RB, Q08334); NF-kappa-B essential modulator (IKBKG, Q9Y6K9); RAC-beta serine/threonine-protein kinase (AKT2, P31751); Inhibitor of nuclear factor kappa-B kinase subunit beta (IKBKB, O14920)

Genes in the diagram
IFNGR1, IFNGR2, IFNA1, IL10, STAT3, TRAF1, PDPK1, RS1, IRF7, STAT1, STAT5A, CRKL, IRF9, STAT2, CHUK, NFKB1, JAK1, TYK2, JAK2

Compounds and other labels in the diagram
Antigen; Lipopolysaccharide; Phosphate; Proliferation

References
PMID 27367734, PMID 34960648, PMID 6180322, PMID 6173769, PMID 2860101, PMID 19361440, PMID 1848670, PMID 16710414